Fructoselysine 6-phosphate deglycase (frlB, b3371, UniProt P0AC00)

Organism: Escherichia coli K-12 MG1655
EC: 3.5.-.-
General function: Involved in carbohydrate binding
Specific function: Catalyzes the conversion of fructoselysine 6-phosphate to glucose 6-phosphate and lysine

Pathways:
Fructoselysine and Psicoselysine Degradation (PW002049)

Reactions:
Fructoselysine-6-phosphate + Water <=> β-D-glucose 6-phosphate + L-Lysine

Metabolites:
Fructoselysine-6-phosphate; Glucose 6-phosphate; L-Lysine; Water

Gene Ontology:
Function: binding; carbohydrate binding; sugar binding
Process: carbohydrate metabolic process; metabolic process; primary metabolic process

References:
PMID 9278503, PMID 16738553, PMID 12147680